Kcnj11 mouse PMID:17445233
Organism: Mus musculus
Type: Gene Ontology causal activity model
Gene products: Kcnj11

Activities:
1. activity of Kcnj11 [mutant phenotype: PMID 17445233]
   is causally upstream of or within response to hypoxia [mutant phenotype: PMID 17445233]